Cell-specific requirements for STAT proteins and type I IFN receptor signaling discretely regulate IL-24 and IL-10 expression in NK cells and macrophages
Cell-specific requirements for STAT proteins and type I IFN receptor signaling discretely regulate IL-24 and IL-10 expression in NK cells and macrophages. Djeneba Dabitao, et al. J Immunol. ;200(6):2154-2164. PMC5840025, F9

Pathways leading to IL-24 induction shown with red arrows. Pathways leading to IL-10 induction shown with green arrows. (A) In macrophages, work from other groups has shown that optimal LPS-induced IL-10 expression requires signaling through both the type I IFN and IL-27 receptors (, ). We show that optimal LPS induction of IL-24 in macrophages is entirely independent of type I IFN receptor signaling but requires co-stimulation through the IL-4/STAT6 pathway. LPS+IL-4 stimulation induces STAT6 recruitment to multiple regions within Il24 and STAT6-dependent chromatin remodeling of the Il24 locus. Enhanced stability of IL-24 mRNA in BMM occurs independently of the IL-4/STAT6 pathway (not shown). Of note, we also determined that type I IFN receptor-mediated regulation of IL-10 in BMM is independent of STAT4. (B) In NK cells however, we identified a reversal of type I IFN’s broad role in regulating IL-10 and IL-24. Though IL-10 induction is completely independent of the type I IFN receptor, cytokine-induced IL-24 expression broadly requires both the type I IFN receptor and STAT4. The dependence on type I IFNs and STAT4 is evident even in the absence of IL-12 co-stimulation suggesting that type I IFN receptor signals through STAT4 to regulate IL-24 expression in NK cells. The alternate type I IFN/STAT4 pathway has been shown previously to regulate key functions in NK cell biology (, , ). Of note, we cannot rule out a role for IL-2-induced STAT5 or type I IFN-induced STAT1 (semitransparent) in NK-specific IL-24 or IL-10 regulation. Also, STAT4 but not type I IFN receptor, is required for the synergistic induction of IL-10 by IL-2+IL-12 ().

Possible Homo sapiens genes, matched automatically to the figure's text: STAT6, STAT4, STAT1, STAT3
Possible Mus musculus genes, matched automatically to the figure's text: Stat6, Stat4, Stat1, Ifna, Stat3
